Regulon: PdxR3 regulon
Species: Arthrobacter aurescens TC1
Database: RegPrecise 3
Biological process: Pyridoxine/pyridoxal homeostasis
Regulator family: GntR/MocR
Regulator locus tag: AAur_0773
Regulog: PdxR3 - Micrococcineae
Regulator type: Transcription factor
Size: 1 genes in 1 operons
Method: comparative genomics reconstruction; positions are relative to the first gene's start codon

Regulated operons:
- COG2364. Site: AAGACCAGTAT-(3)-AAACTGGCTAT-(7)-AAGGCCAGTTT at -60 (score 13.1). Genes: COG2364 (AAur_0775): predicted membrane protein.
